Organism: Homo sapiens

## Subunits
Disrupted in schizophrenia 1 protein (DISC1, UniProt Q9NRI5). Involved in the regulation of multiple aspects of embryonic and adult neurogenesis. Required for neural progenitor proliferation in the ventrical/subventrical zone during embryonic brain development and in the adult dentate gyrus of the hippocampus. Participates in the Wnt-mediated neural progenitor proliferation as a positive regulator by modulating GSK3B activity and CTNNB1 abundance. Plays a role as a modulator of the AKT-mTOR signaling pathway controlling the tempo of the process of newborn neurons integration during adult neurogenesis, including neuron positioning, dendritic development and synapse formation. Inhibits the activation of AKT-mTOR signaling upon interaction with CCDC88A. Regulates the migration of early-born granule cell precursors toward the dentate gyrus during the hippocampal development. Plays a role, together with PCNT, in the microtubule network formation.
Fasciculation and elongation protein zeta-1 (FEZ1, UniProt Q99689). May be involved in axonal outgrowth as component of the network of molecules that regulate cellular morphology and axon guidance machinery. Able to restore partial locomotion and axonal fasciculation to C.elegans unc-76 mutants in germline transformation experiments. May participate in the transport of mitochondria and other cargos along microtubules.

Enzyme or complex: DISC-FEZ1 complex